Automatic matches of the figure's words to Homo sapiens gene names (unchecked): TRH, TRHR, TH, DRD2, RARA

Caption: The mechanism of TAL in PD models. Our results demonstrated that TAL administration in hemi-PD rats led to increased expression of TH in the remaining dopaminergic axonal terminals within the striatum. Furthermore, TAL binds to TRHR, which is primarily expressed on GABAergic neurons such as D2-MSNs. Upon TRHR activation, various potential signaling pathways are initiated, leading to increased CREB and p-ERK1/2 activity. This activation further promotes the upregulation of TRHR and RARα expression. RARα, in turn, regulates DRD2 expression. As a result, TAL induces MSNs to express TH
Paper: Taltirelin induces TH expression by regulating TRHR and RARα in medium spiny neurons. Kedong Zhu, et al. J Transl Med. 2024;22(NA). PMC11687129, F8
Pathway figure: Mechanism of TAL in PD models
